Parathion
Cavia porcellus, Comparative Toxicogenomics Database, MeSH D010278

Parathion results in decreased activity of protein:
- ACHE (PMID 17158603)
- CHRM2 (PMID 15470232)
